SEED subsystem: Potassium homeostasis

Functional roles, each with the reactions it catalyses.

Potassium efflux system KefA protein
  K+ [outside] <=> K+ [inside] (rxn05206)
Potassium uptake protein TrkH
  H+ [outside] + K+ [inside] <=> H+ [inside] + K+ [outside] (rxn05596)
Potassium uptake protein, integral membrane component, KtrA
  H+ [outside] + K+ [inside] <=> H+ [inside] + K+ [outside] (rxn05596)
Potassium uptake protein, integral membrane component, KtrB
  H+ [outside] + K+ [inside] <=> H+ [inside] + K+ [outside] (rxn05596)
Trk system potassium uptake protein TrkG
  H+ [outside] + K+ [inside] <=> H+ [inside] + K+ [outside] (rxn05596)
Trk system potassium uptake protein trkA
  H+ [outside] + K+ [inside] <=> H+ [inside] + K+ [outside] (rxn05596)
Potassium-transporting ATPase A chain (EC 3.6.3.12) (TC 3.A.3.7.1)
  H2O [inside] + ATP [inside] + K+ [outside] => ADP [inside] + Phosphate [inside] + H+ [inside] + K+ [inside] (rxn10168)
Potassium-transporting ATPase B chain (EC 3.6.3.12) (TC 3.A.3.7.1)
  H2O [inside] + ATP [inside] + K+ [outside] => ADP [inside] + Phosphate [inside] + H+ [inside] + K+ [inside] (rxn10168)
Potassium-transporting ATPase C chain (EC 3.6.3.12) (TC 3.A.3.7.1)
  H2O [inside] + ATP [inside] + K+ [outside] => ADP [inside] + Phosphate [inside] + H+ [inside] + K+ [inside] (rxn10168)

Class: Membrane Transport